MNXR164085: reaction in the MetaNetX namespace

Reaction: an ambE non-ribosomal peptide synthase (MNXM1089662) + H(+) (MNXM1) + L-alanyl-(2S,3E)-amino-4-methoxy-but-3-enoyl-L-alanine (MNXM818514) = L-alanyl-(2S,3E)-amino-4-methoxy-but-3-enoyl-L-alanyl-[AmbE non-ribosomal peptide synthase] (MNXM743906) + H2O (WATER)
Mass and charge balanced.
Compounds:
- an ambE non-ribosomal peptide synthase (MNXM1089662; metacycM:AmbE), C14H25N3O8PS*2, charge -1, SMILES [*]N[C@@H](COP(=O)([O-])OCC(C)(C)[C@@H](O)C(=O)NCCC(=O)NCCS)C([*])=O
- H(+) (MNXM1; mnx:PROTON), H, charge 1, SMILES [H+]
- L-alanyl-(2S,3E)-amino-4-methoxy-but-3-enoyl-L-alanine (MNXM818514; metacycM:CPD-20106), C11H19N3O5, charge 0, SMILES CO/C=C/[C@H](NC(=O)[C@H](C)[NH3+])C(=O)N[C@@H](C)C(=O)[O-]
- L-alanyl-(2S,3E)-amino-4-methoxy-but-3-enoyl-L-alanyl-[AmbE non-ribosomal peptide synthase] (MNXM743906; metacycM:L-alanyl-AMB-L-alanyl-AmbE), C25H43N6O12PS*2, charge 0, SMILES [*]N[C@@H](COP(=O)([O-])OCC(C)(C)[C@@H](O)C(=O)NCCC(=O)NCCSC(=O)[C@H](C)NC(=O)[C@H](/C=C/OC)NC(=O)[C@H](C)[NH3+])C([*])=O
- H2O (WATER; mnx:WATER), H2O, charge 0, SMILES [H]O[H]

The same reaction in each source database:
- MetaCyc RXN-18809: L-alanyl-(2S,3E)-amino-4-methoxy-but-3-enoyl-L-alanyl-[AmbE non-ribosomal peptide synthase] + H2O => L-alanyl-(2S,3E)-amino-4-methoxy-but-3-enoyl-L-alanine + an ambE non-ribosomal peptide synthase + H+
